Organism: Clostridiaceae
Source: RegPrecise 3
Regulator type: RNA regulatory element
Genomes: Clostridium beijerincki NCIMB 8052 (6 genes); Clostridium perfringens ATCC 13124 (5 genes); Clostridium tetani E88 (2 genes); Clostridium acetobutylicum ATCC 824 (5 genes); Clostridium difficile 630 (5 genes); Clostridium sp. OhILAs (3 genes); Clostridium novyi NT (5 genes); Clostridium cellulolyticum H10 (1 genes); Clostridium scindens ATCC 35704 (1 genes); Clostridium bolteae ATCC BAA-613 (2 genes); Clostridium botulinum A str. ATCC 3502 (16 genes); Clostridium kluyveri DSM 555 (10 genes); Clostridium bartlettii DSM 16795 (3 genes); Clostridium butyricum 5521 (5 genes); Clostridium hiranonis DSM 13275 (1 genes)

Regulated gene orthologs, most conserved first:
- guaA (GMP synthase [glutamine-hydrolyzing] (EC 6.3.5.2)): 11 of 15 genomes (Cbei_0332, CPF_2557, CTC02409, CAC2700, CD0198, Clos_0534, NT01CX_0459, CBO3295, CKL_0466, CLOBAR_00655, CBY_3054)
- guaB (Inosine-5'-monophosphate dehydrogenase (EC 1.1.1.205)): 10 of 15 genomes (Cbei_0331, CPF_2558, CTC02410, CAC2701, Clos_0533, NT01CX_0460, CBO3296, CKL_0465, CLOBAR_00656, CBY_3053)
- xpt (Xanthine phosphoribosyltransferase (EC 2.4.2.22)): 8 of 15 genomes (Cbei_2427, CPF_0319, CAC0873, CD2330, NT01CX_0402, Ccel_1405, CBO2005, CBY_1904)
- pbuO (xanthine/uracil permease family protein): 8 of 15 genomes (Cbei_4067, CAC2772, CD2107, Clos_0535, NT01CX_2252, CBO2006, CKL_2693, CLOHIR_00437)
- pbuX (Uracil-xanthine permease): 5 of 15 genomes (Cbei_2426, CPF_0385, CAC0872, CBO0316, CBY_1905)
- guaD (Pyrimidine deaminase archaeal predicted (EC 3.5.4.26) type 2): 5 of 15 genomes (CD2705, CLOSCI_02894, CLOBOL_03369, CBO2188, CLOBAR_02435)
- COG2509 (NAD(FAD)-utilizing dehydrogenase): 2 of 15 genomes (Cbei_1910, CLOBOL_04589)
- add (Adenosine deaminase (EC 3.5.4.4)): 2 of 15 genomes (CPF_2829, CBY_3122)
- purE (Phosphoribosylaminoimidazole carboxylase catalytic subunit (EC 4.1.1.21)): 2 of 15 genomes (CBO2878, CKL_2689)
- purC (Phosphoribosylaminoimidazole-succinocarboxamide synthase (EC 6.3.2.6)): 2 of 15 genomes (CBO2877, CKL_2688)
- purF (Amidophosphoribosyltransferase (EC 2.4.2.14)): 2 of 15 genomes (CBO2876, CKL_2687)
- purM (Phosphoribosylformylglycinamidine cyclo-ligase (EC 6.3.3.1)): 2 of 15 genomes (CBO2875, CKL_2686)
- purN (Phosphoribosylglycinamide formyltransferase (EC 2.1.2.2)): 2 of 15 genomes (CBO2874, CKL_2685)
- purH (Phosphoribosylaminoimidazolecarboxamide formyltransferase (EC 2.1.2.3) / IMP cyclohydrolase (EC 3.5.4.10)): 2 of 15 genomes (CBO2873, CKL_2684)
- purD (Phosphoribosylamine--glycine ligase (EC 6.3.4.13)): 2 of 15 genomes (CBO2872, CKL_2683)

Regulog: Purine - Clostridiaceae
Biological process: Purine metabolism
Effector: Adenine; Guanine
Regulator family: RF00167
